Characterised fungal biosynthetic genes: FR901379 (FunBGCs)

Organism: Coleophoma empetri

Genes, in cluster order
- mcfS (WOZ30812.1): sulfotransferase McfS

References: PMID 36879280